# Thiamine acetic acid
KEGG compound C02892
Also called: Thiamin acetic acid

Properties:
- Formula: C12H15N4O2S
- Exact mass: 279.0916
- Mol weight: 279.34

Reactions:
- Thiamine aldehyde + Oxygen + H2O <=> Hydrogen peroxide + Thiamine acetic acid (R00072, EC 1.1.3.23)
- Thiamine + 2 Oxygen + H2O <=> Thiamine acetic acid + 2 Hydrogen peroxide (R02132, EC 1.1.3.23)

Pathways:
- Thiamine metabolism (map00730)
- Metabolic pathways (map01100)

Cross-references:
- PubChem: 5821
- ChEBI: 18306
- J-GLOBAL: J2.743.653F
